KATNBL1 (Homo sapiens): relations recorded in Comparative Toxicogenomics Database
Pathway Commons computed the links between genes from records about chemicals. Many just mean that two genes share a chemical or a treatment in the cited papers.

KATNBL1 has its expression controlled by NOG [PMID 27188386].
KATNBL1 has its state changed by AQP7 [PMID 11972053, 32406909]; AQP9 [PMID 11972053, 19341753, 32406909]; AS3MT [PMID 28537708, 32406909]; CTSL [PMID 23968587, 32406909]; GSTO1 [PMID 16930657, 32406909]; PNP [PMID 12928150, 19248796, 32406909]; SLCO1B1 [PMID 16479312, 32406909].
KATNBL1 is affected by (-)-epigallocatechin 3-gallate [PMID 22079256]; Delta(9)-tetrahydrocannabinol [PMID 16597638]; FR900359 [PMID 37730182]; Resveratrol [PMID 23557933]; acrylamide [PMID 32763439]; aldehyde [PMID 25014914]; aristolochic acid A [PMID 33212167]; arsenite(3-) [PMID 32406909]; benzo[a]pyrene [PMID 27901495]; benzo[a]pyrene diol epoxide I [PMID 19150397]; butanal [PMID 26079696]; copper(II) sulfate [PMID 19549813]; cyclosporin A [PMID 25562108]; dicrotophos [PMID 28302478]; dorsomorphin [PMID 27188386]; mercury dibromide [PMID 26272509, 27188386]; methylmercury chloride [PMID 28001369]; methylparaben [PMID 31745603]; p-chloromercuribenzoic acid [PMID 26272509, 27188386]; paracetamol [PMID 21420995, 25458485]; pentanal [PMID 26079696]; phenylmercury acetate [PMID 26272509, 27188386]; potassium chromate [PMID 22079256]; propanal [PMID 26079696]; quercetin [PMID 21632981].
KATNBL1 is affected by sunitinib [PMID 31533062]; temozolomide [PMID 31758290]; valproic acid [PMID 23179753, 24383497, 24935251, 28001369].
KATNBL1 is in a complex with G3BP1.